# Fut2, fucosyltransferase 2 (secretor status included) (Rattus norvegicus)

Lipid-related gene in the LIPID MAPS Proteome Database (LMP012663). Gene ID 58924. UniProt Q10984.

Synonyms: Ftc; Futb;
Alternate names: galactoside 2-alpha-L-fucosyltransferase 2; alpha(1,2)FT 2; alpha 1-2 fucosyltransferase; alpha 12-fucosyltransferase C; alpha1,2-fucosyltransferase b; alpha 1,2-fucosyltransferase B; secretor blood group alpha-2-fucosyltransferase; GDP-L-fucose:beta-D-galactoside 2-alpha-L-fucosyltransferase 2;
Map Location: 1q22-q31
EC Number: 2.4.1.69
Summary: catalyzes the conversion of GDP-L-fucose and beta-D-galactosyl-R to GDP and alpha-L-fucosyl-(1,2)-beta-D-galactosyl-R [RGD, Feb 2006]
Catalytic Activity: GDP-beta-L-fucose + beta-D-galactosyl-(1->3)- N-acetyl-beta-D-glucosaminyl-(1->3)-beta-D-galactosyl-(1->4)-beta- D-glucosyl-(1<->1)-ceramide = GDP + alpha-L-fucosyl-(1->2)-beta-D- galactosyl-(1->3)-N-acetyl-beta-D-glucosaminyl-(1->3)-beta-D- galactosyl-(1->4)-beta-D-glucosyl-(1<->1)-ceramide.
Function: Creates a membrane-associated precursor oligosaccharide Fuc-alpha((1,2)Gal-beta-) called the H antigen which is an essential substrate for the final step in the membrane-associated A and B antigen synthesis pathway
Pathway: Protein modification; protein glycosylation.
Similarity: Belongs to the glycosyltransferase 11 family
Subcellular Location: Golgi apparatus, Golgi stack membrane {ECO:0000250}; Single-pass type II membrane protein . Note=Membrane-bound form in trans cisternae of Golgi
Tissue Specificity: Specifically expressed in gut
KEGG pathways: Glycosphingolipid biosynthesis - globo series; Glycosphingolipid biosynthesis - lacto and neolacto series; Metabolic pathways
GO function: galactoside 2-alpha-L-fucosyltransferase activity (IDA)
GO process: fucosylation (IDA); protein glycosylation (IEA)
GO component: extracellular vesicular exosome (IEA); Golgi apparatus (IEA); integral component of membrane (IEA)
Domains: Glycosyl transferase, family 11